One subsystem of OptFlux repository model iLB1027, a genome-scale metabolic model of an organism that the file does not name: 2 reactions and 2 genes.
The model file names no subsystems; reactions are grouped by the subsystem or pathway that their identifiers have in BiGG, VMH, KEGG or MetaCyc, so a group may be only a fragment of its pathway.

1. histidinol dehydrogenase, EC 1.1.1.23
   2 NAD+ + L-Histidinol + H2O → 3 H+ + 2 NADH + L-Histidine  (cytoplasm)
   Genes: G_302827

2. imidazoleglycerol-phosphate dehydratase, EC 4.2.1.19
   D-erythro-1-(Imidazol-4-yl)glycerol 3-phosphate → H2O + 3-(Imidazol-4-yl)-2-oxopropyl phosphate  (cytoplasm)
   Genes: G_308126

Subsystem: Histidine metabolism